A biosynthetic gene cluster
Organism: Brevibacillus laterosporus LMG 15441 (NCBI taxon 1042163)
Biosynthetic class: NRPS, Type I
Locus: CP007806.1, positions 2818182-2905910. Evidence linking the locus to the compound: Knock-out studies
Annotation: completeness unknown, quality questionable.

Genes, in cluster order
- BRLA_c025480 (AIG26867.1): putative membrane protein
- yijE_2 (BRLA_c025490, AIG26868.1): putative inner membrane transporter yiJE. predicted role: transport
- ydaF_4 (BRLA_c025500, AIG26869.1): putative ribosomal N-acetyltransferase YdaF. predicted role: biosynthetic, additional; EC 2.3.1.-
- BRLA_c025510 (AIG26870.1): hypothetical protein
- rob_2 (BRLA_c025520, AIG26871.1): AraC-type DNA-binding domain-containing protein. predicted role: regulatory
- BRLA_c025530 (AIG26872.1): hypothetical protein
- BRLA_c025540 (AIG26873.1): collagen triple helix repeat-containing protein
- BRLA_c025550 (AIG26874.1): collagen triple helix repeat-containing protein
- BRLA_c025560 (AIG26875.1): hypothetical protein
- BRLA_c025570 (AIG26876.1): hypothetical protein
- yhfP (BRLA_c025580, AIG26877.1): putative quinone oxidoreductase YhfP. predicted role: biosynthetic, additional; domain order PKS_ER; EC 1.6.5.-
- dctA_2 (BRLA_c025590, AIG26878.1): C4-dicarboxylate permease. predicted role: transport
- BRLA_c025600 (AIG26879.1): hypothetical protein
- BRLA_c025610 (AIG26880.1): putative formate dehydrogenase. predicted role: biosynthetic, additional; domains Fer2_4; EC 1.2.1.2
- BRLA_c025620 (AIG26881.1): hypothetical protein
- BRLA_c025630 (AIG26882.1): drug resistance transporter, EmrB/QacA subfamily. predicted role: transport
- BRLA_c025640 (AIG26883.1): NRPS domain-containing protein. predicted role: biosynthetic; domain order AMP-binding - PCP - Condensation_LCL - AMP-binding - PCP - Condensation_LCL - AMP-binding - PCP - Condensation_LCL - AMP-binding - PCP - Thioesterase
- BRLA_c025650 (AIG26884.1): NRPS domain-containing protein. predicted role: biosynthetic; domain order Condensation_Starter - AMP-binding - PCP - Epimerization - TIGR01720 - Condensation_DCL - AMP-binding - PCP - Epimerization - TIGR01720 - Condensation_DCL - AMP-binding - PCP - Epimerization - TIGR01720 - Condensation_DCL - AMP-binding - PCP - Epimerization - TIGR01720 - Condensation_DCL - AMP-binding - PCP - Condensation_LCL - AMP-binding - PCP - Condensation_LCL - AMP-binding - PCP - Epimerization - TIGR01720 - Condensation_DCL - AMP-binding - PCP - Condensation_LCL - AMP-binding - PCP - Condensation_LCL
- BRLA_c025660 (AIG26885.1): putative multidrug export ATP-binding/permease protein. predicted role: transport; EC 3.6.3.-
- BRLA_c025670 (AIG26886.1): putative multidrug export ATP-binding/permease protein. predicted role: transport; EC 3.6.3.-
- BRLA_c025680 (AIG26887.1): hypothetical protein
- BRLA_c025690 (AIG26888.1): DinB superfamily protein
- BRLA_c025700 (AIG26889.1): hypothetical protein
- BRLA_c025710 (AIG26890.1): putative exonuclease
- BRLA_c025720 (AIG26891.1): ATP-dependent helicase. predicted role: other
- ywnA_2 (BRLA_c025730, AIG26892.1): putative HTH-type transcriptional regulator YwnA
- pitA_1 (BRLA_c025740, AIG26893.1): Low-affinity inorganic phosphate transporter 1
- BRLA_c025750 (AIG26894.1): putative pit accessory protein
- BRLA_c025760 (AIG26895.1): division inhibitor protein. predicted role: regulatory
- BRLA_c025770 (AIG26896.1): hypothetical protein
- BRLA_c025780 (AIG26897.1): putative FAD-binding dehydrogenase
- BRLA_c025790 (AIG26898.1): SMI1 / KNR4 family (SUKH-1)
- BRLA_c025800 (AIG26899.1): putative lyase
- BRLA_c025810 (AIG26900.1): peptide deformylase. predicted role: biosynthetic, additional; EC 3.5.1.88
- BRLA_c025820 (AIG26901.1): hypothetical protein
- hemAT_2 (BRLA_c025830, AIG26902.1): heme-based aerotactic transducer HemAT. predicted role: other

References: PMID 30115920

This cluster makes laterocidine (MIBiG BGC0002432).

Compounds
- laterocidine: SMILES CC[C@H](C)[C@@H]1NC(=O)[C@@H](NC(=O)[C@H](CC2=C[NH]C3=CC=CC=C23)NC(=O)[C@@H](CCCN)NC(=O)CNC(=O)[C@H](CCCN)NC(=O)[C@@H](CCCN)NC(=O)[C@@H](CC2=C[NH]C3=CC=CC=C23)NC(=O)[C@@H](CC2=CC=C(O)C=C2)NC(=O)[C@@H](CO)NC(=O)CCCCCC(C)C)[C@@H](C)OC(=O)CNC(=O)CNC(=O)[C@H](CC(N)=O)NC1=O; database ids npatlas:NPA028418